# yfbL

Organism: Escherichia coli K-12 MG1655
Source: RegulonDB 14.5
Location: 2385860-2386831, forward strand
Promoter sequences: the transcription start is the capital letter

Genes in order:
1. yfbL (b2271): putative peptidase YfbL

Transcription units:
- yfbL; activated by Nac. Weak evidence.
